Ortholog: aurachin D monooxygenase
KEGG ortholog K22800
Symbol: auaF
EC: 1.14.13.-

Reactions catalysed
Aurachin D + NADPH + H+ + Oxygen <=> Aurachin C + NADP+ + H2O (R12051)

Pathways
Biosynthesis of various antibiotics (map00998)
Metabolic pathways (map01100)
Biosynthesis of secondary metabolites (map01110)

Modules
Aurachin biosynthesis, anthranilate => aurachin A (M00848)

References
Pistorius D et al. Unprecedented anthranilate priming involving two enzymes of the acyl adenylating superfamily in aurachin biosynthesis. J Am Chem Soc 133:12362-5 (2011) doi:10.1021/ja203653w
